pimobendan
Cavia porcellus, Comparative Toxicogenomics Database, MeSH C041648

Effects on cell and tissue processes:
- pimobendan affects calcium ion transmembrane transport via high voltage-gated calcium channel, in Heart Ventricles, Myocytes, Cardiac (PMID 10372225)
